M1 Macrophage
Atlas of Inflammation Resolution. Organism: Homo sapiens.

Reactions and influences:
- CXCL2 activates monocyte response (PMID 23510064)
- monocyte response activates Cytokines (PMID 23510064)
- IFNG [dc/nkt/cd4+tcell/thcell] => IFNG [secreted] (transport; PMID 29615652, 11397944)
- IFNB1 [dc/nkt/cd4+tcell/thcell] => IFNB1 [secreted] (transport; PMID 21628332)
- IRF3 [m1macrophage] => IRF3 {phosphorylated} [m1macrophage] (catalysed by TBK1 [m1macrophage]; PMID 25636800)
- IRF3 {phosphorylated} [m1macrophage] activates IFNA1 [nucleus] (PMID 23640482)
- IRF3 {phosphorylated} [m1macrophage] activates IFNB1 [nucleus] (PMID 23640482)
- IFNA1 [nucleus] => IFNB1 [m1macrophage] (translation)
- IFNB1 [m1macrophage] => IFNB1 [secreted] (transport; PMID 23640482)
- IFNB1 [nucleus] => IFNA1 [m1macrophage] (translation)
- IFNA1 [m1macrophage] => IFNA1 [secreted] (transport; PMID 23640482)
- SOCS3 [nucleus] => SOCS1 [nucleus] (transcription; catalysed by NFKB1:RELA [nucleus]; PMID 18424750, 25506346)
- SOCS1 [nucleus] => SOCS3 [m1macrophage] (translation)
- SOCS1 [nucleus] => SOCS1 [m1macrophage] (translation)
- SOCS3 [m1macrophage] inhibits IFNA1 [nucleus] (PMID 23640482)
- SOCS3 [m1macrophage] inhibits STAT3 [m2macrophage] (PMID 18424750)
- SOCS1 [m1macrophage] inhibits NFKB1:RELA [nucleus]
- SOCS1 [m1macrophage] inhibits STAT1 [nucleus] (PMID 11397944)
- NFKB1:RELA [nucleus] activates IFNA1 [nucleus] (PMID 23640482)
- NFKB1:RELA [nucleus] activates PTGS2 [nucleus]
- NFKB1:RELA [nucleus] activates IL6 [nucleus] (PMID 25506346)
- NFKB1:RELA [nucleus] activates IL1B [nucleus] (PMID 20457564)
- NFKB1:RELA [nucleus] activates TNF [nucleus]
- NFKB1:RELA [nucleus] activates SOCS1 [nucleus] (PMID 25506346)
- PTGS2 [nucleus] => PTGS2 [m1macrophage] (translation)
- IL6 [nucleus] => IL6 [m1macrophage] (translation; PMID 25506346)
- IL6 [m1macrophage] => IL6 [secreted] (transport; PMID 19029990)
- IL1B [nucleus] => IL1B [m1macrophage] (translation; PMID 20457564)
- IL1B [m1macrophage] => IL1B [secreted] (transport; PMID 19029990)
- TNF [nucleus] => TNF [m1macrophage] (translation)
- TNF [m1macrophage] => TNF [secreted] (transport; PMID 30577495)
- STAT1 [nucleus] => STAT1 [m1macrophage] (translation; PMID 11397944)
- STAT1 [m1macrophage] activates NOS2 [m1macrophage] (PMID 22378047)
- STAT1 [m1macrophage] inhibits STAT6 [m2macrophage] (PMID 22378047)
- NOS2 [m1macrophage] => NOS2 [secreted] (transport; PMID 22378047)
- NOS2 [secreted] activates cytotoxicity
- CXCL11 [nucleus] => CXCL11 [m1macrophage] (translation; PMID 17476345)
- CXCL10 [nucleus] => CXCL10 [m1macrophage] (translation; PMID 17476345)
- CXCL8 [nucleus] => CXCL8 [m1macrophage] (translation; PMID 17476345)
- CXCL5 [nucleus] => CCL5 [m1macrophage] (translation; PMID 17476345)
- CXCL3 [nucleus] => CXCL3 [m1macrophage] (translation; PMID 17476345)
- CXCL2 [nucleus] => CXCL2 [m1macrophage] (translation; PMID 23510064)
- CXCL1 [nucleus] => CXCL1 [m1macrophage] (translation; PMID 17476345)
- CCL17 [nucleus] => CCL17 [m1macrophage] (translation; PMID 17476345)
- CCL11 [nucleus] => CCL11 [m1macrophage] (translation; PMID 17476345)
- CCL5 [nucleus] => CXCL5 [m1macrophage] (translation; PMID 17476345)
- CCL4 [nucleus] => CCL4 [m1macrophage] (translation; PMID 17476345)
- CCL3 [nucleus] => CCL3 [m1macrophage] (translation; PMID 17476345)
- CCL2 [nucleus] => CCL2 [m1macrophage] (translation; PMID 17476345)
- CXCL9 [nucleus] => CXCL9 [m1macrophage] (translation; PMID 17476345)
- IL23 [nucleus] => IL23 [m1macrophage] (translation; catalysed by IRF5 [m1macrophage]; PMID 30577495, 22025054)
- IL23 [m1macrophage] => IL23 [secreted] (transport; PMID 30577495)
- IL12 [nucleus] => IL12 [m1macrophage] (translation; catalysed by IRF5 [m1macrophage]; PMID 30577495, 22025054)
- IL12 [m1macrophage] => IL12 [secreted] (transport; PMID 30577495)
- STAT5 [nucleus] activates IRF5 [nucleus] (PMID 22025054, 30050534)
- IRF5 [nucleus] => IRF5 [m1macrophage] (translation)
- IRF5 [m1macrophage] inhibits IL10 [m2macrophage] (PMID 21240265, 22378047)
- IRF4 [m2macrophage] inhibits IRF5 [m1macrophage] (PMID 25506346)
- NFKB complex [m1macrophage] activates NFKBIA [nucleus] (catalysed by IKK complex [m1macrophage]; PMID 15145317, 11983155)
- NFKB complex [m1macrophage] activates NFKB1:RELA [nucleus] (catalysed by IKK complex [m1macrophage]; PMID 15145317, 11983155)
- pro inflammatory (IL27, IL23, IL12, TNF) activates th17 response (PMID 32775470, 27350756)
- pro inflammatory (IL27, IL23, IL12, TNF) activates th1 response (PMID 32775470, 27350756)
- Chemokines (CXCL1, CXCL2, CXCL3, CXCL5, CXCL8, CXCL9, CXCL10, CCL2, CCL3, CCL4, CCL5, CCL11, CCL17, CXCL11) [m1macrophage] => Chemokines (CXCL1, CXCL2, CXCL3, CXCL5, CXCL8, CXCL9, CXCL10, CCL2, CCL3, CCL4, CCL5, CCL11, CCL17, CXCL11) [secreted] (transport; PMID 32775470, 28237661)
- Chemokines (CXCL1, CXCL2, CXCL3, CXCL5, CXCL8, CXCL9, CXCL10, CCL2, CCL3, CCL4, CCL5, CCL11, CCL17, CXCL11) [secreted] activates th1 response (PMID 32775470, 29921749)
- Chemokines (CXCL1, CXCL2, CXCL3, CXCL5, CXCL8, CXCL9, CXCL10, CCL2, CCL3, CCL4, CCL5, CCL11, CCL17, CXCL11) [secreted] activates th17 response (PMID 32775470)
- Chemokines (CXCL1, CXCL2, CXCL3, CXCL5, CXCL8, CXCL9, CXCL10, CCL2, CCL3, CCL4, CCL5, CCL11, CCL17, CXCL11) [secreted] activates receptor mediated phagocytosis (PMID 29921749)
- M1 Expression (STAT1, IFNA1, IFNB1, TNF, IL1B, IL6, PTGS2, Chemokines (CXCL1, CXCL2, CXCL3, CXCL5, CXCL8, CXCL9, CXCL10, CCL2, CCL3, CCL4, CCL5, CCL11, CCL17, CXCL11), SOCS1, SOCS3) [m1macrophage] activates m1 phenotype and behavior [m1macrophage]
- M1 Expression (STAT1, IFNA1, IFNB1, TNF, IL1B, IL6, PTGS2, Chemokines (CXCL1, CXCL2, CXCL3, CXCL5, CXCL8, CXCL9, CXCL10, CCL2, CCL3, CCL4, CCL5, CCL11, CCL17, CXCL11), SOCS1, SOCS3) [m1macrophage] activates macrophage response [m1macrophage]
- IFNG:IFNGR [cytosol] activates IFNG:IFNGR [m1macrophage] (PMID 11397944)
- IFNG:IFNGR [m1macrophage] activates receptor signaling pathway via jak-stat [m1macrophage] (PMID 23325835)
- receptor signaling pathway via jak-stat [m1macrophage] activates STAT1 [nucleus] (PMID 11397944)
- IFNB1:IFN alpha/beta receptor [cytosol] activates IFNB1:IFNAR1:IFNAR2 [m1macrophage] (PMID 21628332)
- IFNB1:IFNAR1:IFNAR2 [m1macrophage] activates receptor signaling pathway via jak-stat [m1macrophage] (PMID 22378047)
- LPS:CD14 [cytosol] activates LPS:CD14 [m1macrophage] (PMID 14519765, 15067760)
- LPS:CD14:TLR4:LY96 [cytosol] activates LPS:CD14:TLR4:LY96 [m1macrophage] (PMID 14519765, 15067760)
- LPS:CD14:TLR4:LY96:TRAM1:TICAM1 [cytosol] activates LPS:CD14:TLR4:LY96:TRAM1:TICAM1 [m1macrophage] (PMID 14519765, 15067760)
- LPS:CD14:TLR4:LY96:TRAM1:TICAM1 [m1macrophage] activates TBK1 [m1macrophage] (PMID 25636800)
- LPS:CD14:TLR4:LY96:MAL:MYD88 [cytosol] activates LPS:CD14:TLR4:LY96:MAL:MYD88 [m1macrophage] (PMID 14519765)
- LPS:CD14:TLR4:LY96:MAL:MYD88:IRAK1:IRAK2:IRAK4 [cytosol] activates LPS:CD14:TLR4:LY96:MAL:MYD88 [m1macrophage] (PMID 18304834)
- LPS:CD14:TLR4:LY96:MAL:MYD88 [m1macrophage] activates IRAK [m1macrophage] (PMID 12609980)
- LPS:CD14:TLR4:LY96:MAL:MYD88 [m1macrophage] activates LPS:CD14:TLR4:LY96:MAL:MYD88 [m1macrophage] (PMID 12609980)
- IRAK [m1macrophage] activates TRAF6 [m1macrophage] (PMID 12609980)
- TRAF6 [m1macrophage] activates MAP3K7 [m1macrophage] (PMID 11983155)
- MAP3K7 [m1macrophage] activates IKK complex [m1macrophage] (PMID 11983155)
- CSF2:GM-CSF receptor [cytosol] activates GM-CSF receptor:CSF2 [m1macrophage] (PMID 18692472, 25506346, 22025054)
- GM-CSF receptor:CSF2 [m1macrophage] activates receptor signaling pathway via jak-stat [m1macrophage] (PMID 22025054)

Genes: IL12B, IL12A, IFNG, SOCS1, TNF, IL6, CXCL1, CXCL2, CXCL3, CXCL5, CXCL8, CXCL9, CXCL10, CCL2, CCL3, CCL4, CCL5, CCL11, CCL17, CXCL11, IFNGR1, IFNGR2, IFNB1, IFNAR1, IFNAR2, LY96, IFNA1, IRF3, IKBKG, IKBKB, CHUK, TBK1, TRAM1, TICAM1, MAL, MYD88, TRAF6, MAP3K7, NFKBIA, IRAK1, IRAK2, IRAK4, IL1B, PTGS2, SOCS3, STAT1, NOS2, IRF5, CSF2, CSF2RA, CSF2RB, IRF4, STAT3, STAT6, IL10, NFKB1, RELA, IL27

Small molecules and drugs: LPS

Outcomes and processes: th1 response, receptor signaling pathway via jak-stat, th17 response, cytotoxicity, receptor mediated phagocytosis, monocyte response, macrophage response, m1 phenotype and behavior